Candidate Homo sapiens genes, from OCR of the figure and alias matching: IL33, UBE2M, CASP9, CASP3, ST2, MYD88, TRAF6, TRAF4

Caption: The mechanism of drugs which limit or promote the expansion of DNT cells. (A) Rapamycin can lead to the apoptosis of DNT cells by both inhibiting the mTOR/S6K1 pathway and Cytochrome C/Casp 9/Casp 3 pathway. (B) MLN4924 can inhibit NAE1 or Ube2m to block degradation of Bim, which will increase the mitochondrial membrane permeability and lead to the activation of the Cytochrome C/Casp 9/Casp 3 pathway, resulting in the apoptosis of DNT cells. (C) Prednisone and Tamoxifen can promote the apoptosis of DNT cells via an undefined mechanism. (D) IL-33 can contribute to the survival and proliferation of DNT cells by activating the MyD88/NF-κB pathway, which will subsequently induce the expression of Bcl-xl, Bcl-2, and Survivin, through the ST2 receptor. Case, Caspase; NEDD8, neuronal precursor cell-expressed developmentally downregulated protein 8; NAE1, NEDD8-activating enzyme E1; Ube2m, genetic knockout of NEDD8-conjugating enzyme E2
Paper: CD3+CD4−CD8− T cells: a new potential therapeutic target in treating autoimmune diseases. Xin Li, et al. Front Immunol. 2025;16(NA). PMC12510931, F3
Pathway figure: Mechanism of drugs which limit or promote the expansion of DNT cells
